# unsaturated hyaluronate disaccharide,chondroitin disaccharide degradation locus of Streptococcus agalactiae NEM316 (PUL0369)

Experimentally studied polysaccharide utilization locus (dbCAN-PUL).
Substrate: unsaturated hyaluronate disaccharide,chondroitin disaccharide
Direction: degradation
Organism: Streptococcus agalactiae NEM316
Genome: NC_004368.1, 1953787-1964447
Loci: GBS_RS09830-GBS_RS09880 (gbs1886-gbs1896)
Evidence: RT-PCR
PMID: 19416976
CAZyme families: GH88
Paper: Substrate specificity of streptococcal unsaturated glucuronyl hydrolases for sulfated glycosaminoglycan. 19416976, J Biol Chem. 2009 Jul 3;284(27):18059-69. doi: 10.1074/jbc.M109.005660. Epub 2009 May 5.

Unsaturated glucuronyl hydrolase (UGL) categorized into the glycoside hydrolase family 88 catalyzes the hydrolytic release of an unsaturated glucuronic acid from glycosaminoglycan disaccharides, which are produced from mammalian extracellular matrices through the beta-elimination reaction of polysaccharide lyases. Here, we show enzyme characteristics of pathogenic streptococcal UGLs and structural determinants for the enzyme substrate specificity. The putative genes for UGL and phosphotransferase system for amino sugar, a component of glycosaminoglycans, are assembled into a cluster in the genome of pyogenic and hemolytic streptococci such as Streptococcus agalactiae, Streptococcus pneumoniae, and Streptococcus pyogenes, which produce extracellular hyaluronate lyase as a virulent factor. The UGLs of these three streptococci were overexpressed in Escherichia coli cells, purified, and characterized. Streptococcal UGLs degraded unsaturated hyaluronate and chondroitin disaccharides most efficiently at approximately pH 5.5 and 37 degrees C. Distinct from Bacillus sp. GL1 UGL, streptococcal UGLs preferred sulfated substrates. DNA microarray and Western blotting indicated that the enzyme was constitutively expressed in S. agalactiae cells, although the expression level increased in the presence of glycosaminoglycan. The crystal structure of S. agalactiae UGL (SagUGL) was determined at 1.75 A resolution by x-ray crystallography. SagUGL adopts alpha(6)/alpha(6)-barrel structure as a basic scaffold similar to Bacillus UGL, but the arrangement of amino acid residues in the active site differs between the two. SagUGL Arg-236 was found to be one of the residues involved in its activity for the sulfated substrate through structural comparison and site-directed mutagenesis. This is the first report on the structure and function of streptococcal UGLs.

Genes in order:

GBS_RS09830, 1-816 (-): transporter, TC 4.A.6.1.14
GBS_RS09835, 803-1669 (-): transporter, TC 4.A.6.1.14
GBS_RS09840, 1705-2199 (-): transporter, TC 4.A.6.1.14
GBS_RS09845, 2254-3450 (-): CAZyme, GH88
GBS_RS09850, 3453-3887 (-): transporter, TC 4.A.6.1.14
GBS_RS09855 (dhuD), 4165-4977 (+)
GBS_RS09860 (dhuI), 4994-5632 (+)
GBS_RS09865, 5658-6665 (+): signal transduction protein, PfkB
GBS_RS09870, 6677-7315 (+)
GBS_RS09875, 8515-9876 (+)
GBS_RS09880, 10047-10661 (-): signal transduction protein, Nitroreductase